Receptor: BOC
Organism: Homo sapiens
Protein name: Brother of CDO

Ligands in cell-cell communication lists:
SHH (Sonic hedgehog protein): listed by Baccin 2019 (via LIANA), CellTalkDB, Cellinker (via LIANA), ConnectomeDB2025, EMBRACE (via LIANA), HPMR (via LIANA), LIANA consensus, LRdb, NicheNet v1, NicheNet v2, OmniPath ligrecextra, Ramilowski 2015, Raredon 2019, connectomeDB2020, iTALK; secreted ligand; literature supported; stimulation; SHH; PMID 17086203, 16647304, 30613383
DHH (Desert hedgehog protein): listed by Baccin 2019 (via LIANA), CellTalkDB, Cellinker (via LIANA), ConnectomeDB2025, EMBRACE (via LIANA), LIANA consensus, LRdb, NicheNet v2, OmniPath ligrecextra, Ramilowski 2015, connectomeDB2020, iTALK; secreted ligand; literature supported; PMID 20519495
IHH (Indian hedgehog protein): listed by Baccin 2019 (via LIANA), CellTalkDB, Cellinker (via LIANA), ConnectomeDB2025, EMBRACE (via LIANA), LIANA consensus, LRdb, NicheNet v2, OmniPath ligrecextra, Ramilowski 2015, connectomeDB2020, iTALK; secreted ligand; literature supported; PMID 20519495
IL12B (Interleukin-12 subunit beta): listed by Cellinker (via LIANA), LIANA consensus, NicheNet v2
LTF (Lactotransferrin): listed by Cellinker (via LIANA), LIANA consensus, NicheNet v2
MPIG6B (Megakaryocyte and platelet inhibitory receptor G6b): listed by Cellinker (via LIANA), NicheNet v2
SIGLEC7 (Sialic acid-binding Ig-like lectin 7): listed by Cellinker (via LIANA), NicheNet v2
SIGLEC9 (Sialic acid-binding Ig-like lectin 9): listed by Cellinker (via LIANA), NicheNet v2
CDH1 (Cadherin-1): listed by NicheNet v1; predicted
CDH15 (Cadherin-15): listed by NicheNet v1; predicted
CDH2 (Cadherin-2): listed by NicheNet v1; predicted
NTN3 (Netrin-3): listed by NicheNet v1; predicted